Curated chemical-gene interactions, Comparative Toxicogenomics Database
Organism: Daphnia magna

The compound results in increased expression of mRNA:
- BMMET2, ECR, NVD, RXRG (PMID 25802986)

The compound affects the expression of mRNA:
- NLAZ (PMID 30884398)

Interactions in context:
- [the compound co-treated with Ecdysterone] results in increased activity of [USP protein binds to ECR protein] (PMID 21673327)
- the compound promotes the reaction [Ecdysterone results in increased expression of ECR mRNA] (PMID 21673327)
- the compound binds to and results in increased activity of USP protein (PMID 21673327)

Effects on cell and tissue processes:
- the compound affects diacylglycerol metabolic process, in Tissues (PMID 25802986)
- the compound results in increased ecdysone receptor-mediated signaling pathway, in Tissues (PMID 25802986)
- the compound results in increased juvenile hormone mediated signaling pathway, in Tissues (PMID 25802986)
- the compound results in increased lipid biosynthetic process (PMID 26747981)
- the compound results in increased lipid droplet formation (PMID 30884398)
- the compound affects phosphatidylcholine metabolic process, in Tissues (PMID 25802986)
- the compound affects phosphatidylethanolamine metabolic process, in Tissues (PMID 25802986)
- the compound affects phosphatidylinositol metabolic process, in Tissues (PMID 25802986)
- the compound affects phosphatidylserine metabolic process, in Tissues (PMID 25802986)
- the compound results in decreased positive regulation of oocyte maturation, in Tissues (PMID 25802986)
- the compound results in increased positive regulation of retinoic acid receptor signaling pathway, in Tissues (PMID 25802986)
- the compound affects sphingolipid metabolic process, in Tissues (PMID 25802986)
- the compound results in decreased triglyceride mobilization, in Tissues (PMID 25802986)

Compound: tributyltin (MeSH C011559)
